Target: hsa-miR-365a-5p
Organism: Homo sapiens
Identifier: MIMAT0009199

Regulation collected from pathway and interaction resources:
NFE2L2 (Nuclear factor erythroid 2-related factor 2) regulates transcription of hsa-miR-365a-5p [TransmiR; PMID 22581777]